Pathway figure: An integrated computational and experimental study to investigate Staphylococcus aureus metabolism
Paper: An integrated computational and experimental study to investigate Staphylococcus aureus metabolism. Mohammad Mazharul Islam, et al. NPJ Syst Biol Appl. 2020;6:3. PMC6992624, F3
Automatic matches of the figure's words to Homo sapiens gene names (unchecked): EDA, GIP, PGC, RPE, PC, CS, PEPC, MAL, ME2, MALL, ASPA, NDP, ME1, THRA

Caption: These include corrections of reaction directionality, additions, and deletions.
